Sspn (MGI:MGI:1353511)
Organism: Mus musculus
Type: Gene Ontology causal activity model

Other statements:
- Sspn (located in plasma membrane (part of cardiac muscle cell)) [PMID 10481911]
- Sspn (located in plasma membrane (part of coronary artery; part of smooth muscle cell)) [PMID 10481911]
- Sspn (located in sarcolemma (part of cell of skeletal muscle; part of quadriceps femoris muscle)) [PMID 11115849]